The Glutamate-gated Ion Channel (GIC) Family of Neurotransmitter Receptors (TC 1.A.10) (part 1 of 2)
============================================================

Transporter Classification Database family. Class 1: Channels/Pores; subclass 1.A: α-Type Channels. Superfamily: VIC Superfamily. 41 transport systems.

1.A.10.1.1  AMPA-selective glutamate ionotropic channel receptor (GIC; AMPAR), kainate-subtype, GluR-K1; GluR1; GluR-A; GluA1; Gria1 of 906 aas (preferentially monovalent cation selective). A mature complex contains GluR1, TARPs, and PSD-95 (Fukata et al. 2005). The receptor contributes to amygdala-dependent emotional learning and fear conditioning (Humeau et al., 2007). Transmembrane AMPAR regulatory protein (TARP) gamma-7 (TC#8.A.16.2.5) selectively enhances the synaptic expression of Ca2+-permeable (CP-AMPARs) and suppresses calcium-impermeable (CI-AMPAR) activities (Studniarczyk et al. 2013). Thus, TARPs modulate the pharmacology and gating of AMPA-type glutamate receptors (Soto et al. 2014). TARPs interact with the N-terminal domain of the AMPAR and control channel gating; residues in the receptor and the TARP involved in this interaction have been identified (Cais et al. 2014). The auxilary protein, Shisa9 or CKAMP44 (UniProt acc# B4DS77), has a C-terminal PDZ domain that allows interaction with scaffolding proteins and AMPA glutamate receptors (Karataeva et al. 2014). The transmembrane domain alone can tetramerize (Gan et al. 2016). The most potent and well-tolerated AMPA receptor inhibitors, used to treat epilepsy, act via a noncompetitive mechanism. The crystal structures of the rat AMPA-subtype GluA2 receptor in complex with three noncompetitive inhibitors have been solved. The inhibitors bind to a binding site, completely conserved between rat and human, at the interface between the ion channel and linkers connecting it to the ligand-binding domains (Yelshanskaya et al. 2016). The endogenous neuropeptide, cyclopropylglycine, at a physiological concentration of 1 μM, enhances the transmembrane AMPA currents in rat cerebellar Purkinje cells (Gudasheva et al. 2016). The energetics of glutamate binding have been estimated (Yu and Lau 2017). The TMEM108 protein (Q6UXF1 of 575 aas and 2 TMSs, N- and C-terminal, is required for surface expression of AMPA receptors (Jiao et al. 2017). CERC-611 is a selective antagonist of AMPA receptors containing transmembrane AMPA receptor regulatory protein (TARP; TC# 8.A.16) gamma-8 (Witkin et al. 2017). Drug effects, regulatory protein modulators and positive allosteric modulators have been reviewed (Fu et al. 2019). Herguedas et al. 2019 presented a cryo-EM structure of the heteromeric GluA1/2 receptor associated with two transmembrane AMPAR regulatory protein (TARP) gamma8 auxiliary subunits, the principal AMPAR complex at hippocampal synapses. The native heterotetrameric AMPA-R adopts various conformations, which reflect a variable separation of the two dimeric extracellular amino-terminal domains; members of the stargazin/TARP family of transmembrane proteins co-purify with AMPA-Rs and contribute to the density representing the transmembrane region of the complex. Glutamate and cyclothiazide altered the conformational equilibrium of the channel complex, suggesting that desensitization is related to separation of the N-terminal domains (Nakagawa et al. 2005). Positive allosteric modulators (PAMs) of AMPA receptors boost cognitive performance in clinical studies, and mibampator and BIIB104 discriminate between AMPARs complexed with distinct TARPs, and particularly those with lower stargazin/gamma2 efficacy such as BIIB104 (Ishii et al. 2020). Yelshanskaya et al. 2020 identified trans-4-butylcyclohexane carboxylic acid (4-BCCA) binding sites in the transmembrane domain of AMPA receptors, at the lateral portals formed by TMSs M1-M4. At this binding site, 4-BCCA is very dynamic, assumes multiple poses and can enter the ion channel pore. Cannabidiol inhibits febrile seizure by modulating AMPA receptor kinetics through its interaction with the N-terminal domain of GluA1/GluA2 (Yu et al. 2020). Inhibition of AMPA receptors (AMPARs, e.g., TC# 1.A.10.1.1) containing transmembrane AMPAR regulatory protein gamma-8 (TC# 8.A.61.1.10) with JNJ-55511118 (TC#8.A.179.1.1) shows preclinical efficacy in reducing chronic repetitive alcohol self-administration (Hoffman et al. 2021). Mechanisms underlying TARP modulation of the GluA1/2-gamma8 AMPA receptor have been studied (Herguedas et al. 2022). L-Glutamate is the main excitatory neurotransmitter in the central nervous system (CNS). Its associated receptors, localized on neuronal and non-neuronal cells, mediate rapid excitatory synaptic transmission in the CNS and regulate a wide range of processes in the brain, spinal cord, retina, and peripheral nervous system. Glutamate receptors selective to alpha-amino-3-hydroxy-5-methyl-4-isoxazolepropionic acid (AMPA) also play an important role in numerous neurological disorders. Golubeva et al. 2022 examined the structural diversity of chemotypes of agonists, competitive AMPA receptor antagonists, positive and negative allosteric modulators, TARP-dependent allosteric modulators, ion channel blockers ans their binding sites.
  Example: GluR-K1 of Rattus norvegicus [Animals]
  Substrates: monoatomic monocation
  Protein: Gria1 (P19490) - Glutamate receptor 1 - Rattus norvegicus (Rat) - 5 TMS - Cell membrane / Multi-pass membrane protein
  Structures: 2AWW, 3SAJ, 6NJL, 6NJN, 6QKC, 6QKZ
  PMIDs: 2480522, 2166337, 2168579, 1699275, 7877986, 8848293, 9405465, 9677374, 12070168, 16793768
  Pfam: PF01094, PF00060, PF10613

1.A.10.1.2  Glutamate receptor 4, GIC, AMPA-subtype, GluR4, GRIA4 or GluR-D (preferentially monovalent cation selective). Binding of the excitatory neurotransmitter, L-glutamate, induces a conformation change, leading to the opening of the cation channel, thereby converting the chemical signal to an electrical impulse. The receptor then desensitizes rapidly and enters a transient inactive state, characterized by the presence of bound agonist. In the presence of CACNG4, CACNG7 or CACNG8, GluR4 shows resensitization characterized by a delayed accumulation of current flux upon continued application of glutamate (Gill et al. 2008; Birdsey-Benson et al. 2010). De novo variants in GRIA4 lead to intellectual disability with or without seizures, gait abnormalities, problems of social behavior, and other variable features (Martin et al. 2017).
  Example: GluR-D of Rattus norvegicus [Animals]
  Substrates: monoatomic monocation
  Protein: Gria4 (P19493) - Glutamate receptor 4 - Rattus norvegicus (Rat) - 6 TMS - Cell membrane / Multi-pass membrane protein
  Structures: 3EN3, 3EPE, 3FAS, 3FAT, 3KEI, 3KFM, 4GPA, 5FWX
  PMIDs: 2166337, 1977421, 1699275, 1372042, 12603841, 10027300, 12574408
  Pfam: PF01094, PF00060, PF10613

1.A.10.1.3  GIC, NMDA-subtype, Grin C2 (highly permeable to Ca2+ and monovalent cations). A single residue in the GluN2 subunit controls NMDA receptor channel properties via intersubunit interactions (Retchless et al., 2012). Memantine (Namenda) is prescribed as a treatment for moderate to severe Alzheimer's Disease. Memantine functions by blocking the NMDA receptor, and the sites of interaction have been identified (Limapichat et al. 2013). Genetic mutations in multiple NMDAR subunits cause various childhood epilepsy syndromes (Li et al. 2016). NMDA receptor gating is complex, exhibiting multiple closed, open, and desensitized states, but the structure-energy landscape of gating for the rat homologue has been mapped (Dolino et al. 2017). NMDARs are tetrameric complexes consisting of two glycine-binding GluN1 and two glutamate-binding GluN2 subunits. Four GluN2 subunits encoded by different genes can produce up to ten different di- and triheteromeric receptors. These heteromeric systems have been modeled (Gibb et al. 2018). A conserved glycine associated with diseases permits NMDA receptors to acquire high Ca2+ permeability (Amin et al. 2018). The ND2 protein (see TC# 3.D.1.6.1), a component of the NMDAR complex, enables Src tyrosine protein kinase (TC# 8.A.23.1.12) regulation of NMDA receptors (Scanlon et al. 2017). Drug effects, regulatory protein modulators and positive allosteric modulators have been reviewed (Fu et al. 2019). NMDARs are heterotetramers composed of GluN1 and GluN2 subunits, which bind glycine and glutamate, respectively, to activate their ion channels. Chou et al. 2020 showed the detailed patterns of conformational changes and inter-subunit and -domain reorientation leading to agonist-gating and subunit-dependent competitive inhibition by providing multiple structures in distinct ligand states at 4 Å or better. The structures revealed that activation and competitive inhibition by both GluN1 and GluN2 antagonists occur by controlling the tension of the linker between the ligand-binding domain and the transmembrane ion channel of the GluN2 subunit (Chou et al. 2020). GRIN2D recurrent de novo dominant mutation causes a severe epileptic encephalopathy treatable with NMDA Receptor channel blockers (Li et al. 2016).
  Example: NMDA receptor, Grin C2, of Homo sapiens [Animals]
  Substrates: calcium(2+), monoatomic monocation
  Protein: GRIN2C (Q14957) - Glutamate receptor ionotropic, NMDA 2C - Homo sapiens (Human) - 6 TMS - Cell membrane / Multi-pass membrane protein
  OMIM: 138254
  PMIDs: 9037519, 16625196, 15489334
  Pfam: PF01094, PF00060, PF10565, PF00497

1.A.10.1.4  AMPA glutamate receptor 3 (GluR3, GluA3. GRIA3. LLUR3. GLURC) (non-selective monovalent cation channel and Ca2+ channel) (Ayalon et al., 2005; Midgett et al., 2012). Regulated by AMPA receptor regulatory proteins (TARPs) including stargazin and CNIH auxiliary subunits (Kim et al., 2010; Straub and Tomita, 2011; Jackson and Nicoll, 2011; Bats et al., 2012; Rigby et al. 2015). The domain architecture of a calcium-permeable AMPA receptor in a ligand-free conformation has been solved (Midgett et al., 2012). The TARP, stargazin, is elevated in the somatosensory cortex of Genetic Absence Epilepsy Rats (Kennard et al. 2011). TARPs alter the conformation of pore-forming subunits and thereby affect antagonist interactions (Cokić and Stein 2008). The structural basis of AMPAR regulation by TARP gamma2, or stargazin (STZ) involves variable interaction stoichiometries of the AMPAR-TARP complex, with one or two TARP molecules binding one tetrameric AMPAR (Twomey et al. 2016). The ion channel extracellular collar plays a role in gating and represents a hub for powerful allosteric modulation of AMPA receptor function (Yelshanskaya et al. 2017). The A653T mutation stabilizes the closed configuration of the channel and affects duration of sleep and awake periods in both humans and mice (Davies et al. 2017). The tetramer exhibits 4 distinct conductase leves due to independent subunit activation. Perampanel is an anticonvulsant drug that regulates gating (Yuan et al. 2019). Tetramerization of the AMPA receptor glutamate-gated ion channel is regulated by auxiliary subunits (Certain et al. 2023). A synopsis of multitarget therapeutic effects of anesthetics on depression has been published (Wu and Xu 2023).
  Example: GluR3 of Homo sapiens (P42263) [Animals]
  Substrates: calcium(2+), monoatomic monocation
  Protein: GRIA3 (P42263) - Glutamate receptor 3 - Homo sapiens (Human) - 3 TMS - Cell membrane / Multi-pass membrane protein
  Structures: 5ide
  OMIM: 300699, 305915
  PMIDs: 7918660, 10602120, 15772651, 17989220
  Pfam: PF01094, PF00060, PF10613

1.A.10.1.5  The homomeric cation channel/glutamate receptor/kainate 1, GluR5, GluK1, GRIK1 of 918 aas and (weakly responsive to glutamate) (expressed in the developing nervous system) (Bettler et al., 1990). The 3-d structures of the protein have been determined with agonists and antagonists. The agonist, domoic acid, stabilizes the ligand-binding core of the iGluR5 complex in a conformation that is 11 degrees more open than the conformation observed when the full agonist, (S)-glutamate, is bound (Hald et al. 2007). Kainate receptors regulate KCC2 expression in the hippocampus (Pressey et al. 2017). GluR5/ERK signaling is regulated by the phosphorylation and function of the glycine receptor alpha1ins subunit (TC# 9.A.14.3.4) in the spinal dorsal horn of mice (Zhang et al. 2019). The human ortholog is 918 aas long and 97% identical to the rat homolog. (-)-Arctigenin and a series of new analogues are AMPA and kainate receptor antagonists of human homomeric GluA1 and GluK2 receptors (Rečnik et al. 2021).
  Example: GluR5 of Rattus norvegicus (P22756) [Animals]
  Substrates: cation
  Protein: Grik1 (P22756) - Glutamate receptor ionotropic, kainate 1 - Rattus norvegicus (Rat) - 5 TMS - Cell membrane / Multi-pass membrane protein
  Structures: 1TXF, 1VSO, 1YCJ, 2F34, 2F35, 2F36, 2OJT, 2PBW, 2QS1, 2QS2, 2QS3, 2QS4, 2WKY, 3C31, 3C32, 3C33, 3C34, 3C35, 3C36, 3GBA, 3GBB, 3S2V, 4DLD, 4E0X, 4QF9, 4YMB, 5M2V, 5MFQ, 5MFV, 5MFW, 5NEB, 5NF5, 6FZ4, 6SBT
  PMIDs: 1373382, 1977421, 1322826, 15710405, 15721240, 16540562
  Pfam: PF01094, PF00060, PF10613

1.A.10.1.6  The heteromeric monovalent cation/Ca2+ channel/glutamate (NMDA) receptor NMDAR1/NMDAR2A/NMDAR2B/NMDAR2C) (Monyer et al., 1992). Note: NR2B is the same as NR3, GluN2A, GRIN2A or subunit epsilon (Schüler et al., 2008). Mediates voltage- and Mg2+-dependent control of Na+ and Ca2+ permeability (Yang et al., 2010). Mutations in the subunit, GRIN1, a 1464 aa protein, identified in patients with early-onset epileptic encephalopathy and profound developmental delay, are located in the transmembrane domain and the linker region between the ligand-binding and transmembrane domains (Yuan et al. 2014; Ohba et al. 2015). Karakas and Furukawa 2014 determined the crystal structure of the heterotetrameric GluN1-GluN2B NMDA receptor ion channel at 4 Å resolution. The receptor is arranged as a dimer of GluN1-GluN2B heterodimers with the twofold symmetry axis running through the entire molecule composed of an amino terminal domain, a ligand-binding domain, and a transmembrane domain. The GluN2 subunit regulates synaptic trafficking of AMPA in the neonatal mouse brain (Hamada et al. 2014). GRIN1 and GRIN2A mutations are associated with severe intellectual disability with cortical visual impairment, epilepsy and oculomotor and movement disorders being discriminating phenotypic features (Lemke et al. 2016; Chen et al. 2017).The cryoEM structure of a triheteromeric receptor including GluN1 (glycine binding), GluN2A and GluN2B (both glutamate binding) has been solved with and without a GluN2B allosteric antagonist, Ro 25-6981 (et al. 2017). Ogden et al. 2017 implicated the pre-M1 region in gating, providing insight into how different subunits contribute to gating, and suggesting that mutations in the pre-M1 helix, such as those that cause epilepsy and developmental delays, can compromise neuronal health. The severity of GRIN2A (Glu2A)-related disorders can be predicted based on the positions of the mutations in the encoding gene (Strehlow et al. 2019). Knock-in mice expressing an ethanol-resistant GluN2A NMDA receptor subunit show altered responses to ethanol (Zamudio et al. 2019). Results of McDaniel et al. 2020 revealed the role of the pre-M1 helix in channel gating, implicated the surrounding amino acid environment in this mechanism, and suggested unique subunit-specific contributions of pre-M1 helices to GluN1 and GluN2 gating. The human ortholog is 998.5% identical. An autism-associated mutation in GluN2B prevents NMDA receptor trafficking and interferes with dendrite growth (Sceniak et al. 2019). The binding of calcium-calmodulin to the C-terminus of GluN1 has long range allosteric effects on the extracellular segments of the receptor that may contribute to the calcium-dependent inactivation (Bhatia et al. 2020). GluN1 interacts with PCDH7 (O60245) to regulate dendritic spine morphology and synaptic function (Wang et al. 2020).Pluripotential GluN1 (NMDA NR1) functions in cellular nuclei in pain/nociception (McNearney and Westlund 2023).
  Example: NR1/NR2A or NR2B or NR2C of Rattus norvegicus NR1 (Q05586) NR2A (O08948) NR2B (Q00960) NR2C (Q62644) [Animals]
  Substrates: sodium(1+), monoatomic monocation, calcium atom
  Proteins: Grin2a (Q00959) - Glutamate receptor ionotropic, NMDA 2A - Rattus norvegicus (Rat) - 4 TMS - Cell membrane / Multi-pass membrane protein; Grin2b (Q00960) - Glutamate receptor ionotropic, NMDA 2B - Rattus norvegicus (Rat) - 4 TMS - Cell membrane / Multi-pass membrane protein; Q62644 - N-methyl-D-aspartate receptor NMDAR2C subunit aka NR2C - Rattus norvegicus (Rat) - 6 TMS - Cell membrane / Multi-pass membrane protein; Grin1 (P35439) - Glutamate receptor ionotropic, NMDA 1 - Rattus norvegicus (Rat) - 3 TMS
  Structures: 2A5S, 2A5T, 3JPW, 3JPY, 4JWX, 4NF4, 4NF5, 4NF6, 4NF8, 3QEL, 3QEM, 4PE5, 1PB7, 1PB8, 1PB9, 1PBQ, 1Y1M, 1Y1Z, 1Y20, 2HQW, 3Q41, 4KCC, 4KFQ, 5DEX, 5FXG, 5FXH, 5FXI, 5FXJ, 5FXK, 5I56, 5I57, 5I58, 5I59, 5JTY, 5U8C, 5VIH, 5VII, 5VIJ, 6CNA, 6MM9, 6MMA, 6MMB, 6MMG, 6MMH, 6MMI, 6MMJ, 6MMK, 6MML, 6MMM, 6MMN, 6MMP, 6MMR, 6MMS, 6MMT, 6MMU, 6MMV, 6MMW, 6MMX, 6OVD, 6OVE, 6USU, 6USV, 6UZ6, 6UZG, 6UZR, 6UZW, 6UZX, 6WHR, 6WHS, 6WHT, 6WHU, 6WHV, 6WI0, 5TPW, 5TQ0, 5TQ2, 6ODL, 5B3J, 5TPZ, 6E7R, 6E7S, 6E7T, 6E7U, 6E7V, 6E7W, 6E7X
  PMIDs: 1350383, 8428958, 7569905, 9694864, 9647694, 11160393, 11588171, 12391275, 11929923, 16281028, 7524561, 19910922
  Pfam: PF01094, PF00060, PF10565, PF00497

1.A.10.1.7  The glutamate receptor 1.1 precursor (GLR1.1) (Ligand-gated channel 1.1, AtGLR1 (Kang and Turano, 2003)). Clade 3 GLRs establish their critical role in generating electrical signals and increasing cytosolic Ca2+ in response to mechanical wounding, insect and pathogen attacks, and other environmental cues for systemic defense responses. Riaz et al. 2025 review the roles of GLR in physiological processes, abiotic and biotic stresses, and strategies to enhance plant health and productivity.
  Example: GLR1 of Arabidopsis thaliana (Q9M8W7) [Plants]
  Substrates: ion
  Protein: GLR1.1 (Q9M8W7) - Glutamate receptor 1.1 - Arabidopsis thaliana (Mouse-ear cress) - 4 TMS - Membrane / Multi-pass membrane protein
  PMIDs: 9823891, 11130713, 11910074, 12082126, 12738881
  Pfam: PF01094, PF00060, PF00497

1.A.10.1.8  The mouse glutamate receptor δ-2 subunit precursor (GluR δ-2, GluR delta subunit, or GluD2) (Uemura et al., 2004). The 3-d structure in the synaptic junctional complex with presynaptic β-neurexin 1 (β-NRX1 or NRXN1A; Q9ULB1 = the human homologue) and the C1q-like synaptic organizer, cerebellin-1 (Cbln1; 193 aas, 1 or 2 TMSs; Q9R171 = the human homolgue) has been solved (Elegheert et al. 2016).
  Example: GluR δ2 of Mus musculus (Q61625) [Animals]
  Substrates: ion
  Protein: Grid2 (Q61625) - Glutamate receptor ionotropic, delta-2 - Mus musculus (Mouse) - 1 TMS - Cell membrane / Multi-pass membrane protein
  PMIDs: 7506541, 15489334, 12372286, 15207857, 17027646, 9285588
  Pfam: PF01094, PF00060, PF00497

1.A.10.1.9  The ionotropic glutamate receptor kainate 4 precursor (Glutamate receptor, KA-1 or EAA1) (Kamboj et al., 1994).Molecular dynamic simulations revealed that water-soluble QTY variants of glutamate transporters, EAA1, EAA2 and EAA3, retain the conformational characteristics of their native transporters (Karagöl et al. 2024).
  Example: KA1 of Homo sapiens (Q16099) [Animals]
  Substrates: ion
  Protein: GRIK4 (Q16099) - Glutamate receptor ionotropic, kainate 4 - Homo sapiens (Human) - 4 TMS - Cell membrane / Multi-pass membrane protein
  OMIM: 600282
  PMIDs: 8263508, 14702039
  Pfam: PF01094, PF00060, PF10613

1.A.10.1.10  The homo- and heteromeric glutamate receptor, GLR3.3/3.4 (Desensitized in 3 patterns: (1) by Glu alone; (2) by Ala, Cys, Glu or Gly; (3) by Ala, Cys, Glu, Gly, Ser or Asn (Stephens et al., 2008). A regulatory mechanism underlies Ca2+ homeostasis by sorting and activation of AtGLRs by AtCNIHs (see for example, 8.A.61.1.9) (Wudick et al. 2018). May be responsible in part for Cd2+ uptake (Chen et al. 2018). GLR3.3 and GLC3.6 (TC# 1.A.10.1.24) (but not GLR3.4) play different roles in nervous system-like signaling in plant defense by a mechanism that differs substantially from that in animals (Toyota et al. 2018). Members of the banana GLR gene family have been identified, and expression analyses in response to low temperature and abscisic acid/methyl jasmonate concentrations have been reported (Luo et al. 2023). Phosphatidylinositol-specific phospholipase C-associated phospholipid metabolism mediates the DcGLRs channel to promote calcium influx under CaCl2 treatment in shredded carrots during storage (Zhang et al. 2024).
  Example: GLR3.3/GLR3.4 receptor of Arabidopsis thaliana GLR3.3 (Q9C8E7) GLR3.4 (Q8GXJ4) [Viridiplantae]
  Substrates: ion, calcium ion
  Proteins: GLR3.4 (Q8GXJ4) - Glutamate receptor 3.4 - Arabidopsis thaliana (Mouse-ear cress) - 3 TMS - Membrane / Multi-pass membrane protein; GLR3.3 (Q9C8E7) - Glutamate receptor 3.3 - Arabidopsis thaliana (Mouse-ear cress) - 3 TMS - Membrane / Multi-pass membrane protein
  Structures: 6R85, 6R88, 6R89, 6R8A
  PMIDs: 11130712, 12082126, 11910074
  Pfam: PF01094, PF00060, PF00497

1.A.10.1.11  GriK2; GluK2; GluR6 glutamate receptor, ionotropic kainate 2. The 3-d structure is known (2XXY_A). The domain organization and function have been analyzed by Das et al. (2010). Two auxiliary subunits, Neto1 and Neto2 (Neuropilin and tolloid-like proteins) alter the trafficking, channel kinetics and pharmacology of the receptors (Howe 2014). They reduce inward rectification without altering calcium permeability (Fisher and Mott 2012). Interactions between the pore helix (M2) and adjacent segments of the transmembrane inner (M3) and outer (M1) helices may be involved in gating (Lopez et al. 2013). Mutations in the human GRIK2 (GLUR6) cause moderate-to-severe nonsyndromic autosomal recessive mental retardation (Motazacker et al. 2007). Kainate receptors regulate KCC2 (TC# 1.A.10.1.11) expression in the hippocampus (Pressey et al. 2017). GluR6, carrying the pore loop plus adjacent transmembrane domains of the prokaryotic, glutamate-gated, K+-selective GluR0 (TC# 1.A.10.2.1), adopted several electrophysiological properties of the donor pore upon pore transplantation (Hoffmann et al. 2006). Clustered mutations in the GRIK2 kainate receptor subunit gene underlie diverse neurodevelopmental disorders (Stolz et al. 2021). Concanavalin A modulation of kainate receptor function is mediated by a shift in the conformation of the kainate receptor toward a tightly packed extracellular domain (Gonzalez et al. 2021). Partial agonism in heteromeric GLUK2/GLUK5 kainate receptor has been documented, and partial agonism observed with AMPA binding is mediated primarily due to differences in the GluK2 subunit, highlighting the distinct contributions of the subunits towards activation (Paudyal et al. 2023). Kainate receptors (KARs) are a subtype of ionotropic glutamate receptor (iGluR) channels, a superfamily of ligand-gated ion channels which mediate the majority of excitatory neurotransmission in the central nervous system. KARs modulate neuronal circuits and plasticity during development and are implicated in neurological disorders, including epilepsy, depression, schizophrenia, anxiety, and autism (Gangwar et al. 2024). Calcium-permeable KARs undergo ion channel block. Gangwar et al. 2024 presented closed-state structures of GluK2 KAR homotetramers in complex with ion channel blockers NpTx-8, PhTx-74, Kukoamine A, and spermine. Blockers reside inside the GluK2 ion channel pore, intracellular to the closed M3 helix bundle-crossing gate, with their hydrophobic heads filling the central cavity and positively charged polyamine tails spanning the selectivity filter. Molecular dynamics (MD) simulations of our structures illuminate interactions responsible for different affinity and binding poses of the blockers. The structures elucidate the trapping mechanism of KAR channel block and provide a template for designing new blockers that can selectively target calcium-permeable KARs in neuropathologies (Gangwar et al. 2024).
  Example: Grik2 of Rattus norvegicus (P42260) [Animals]
  Substrates: ion
  Protein: Grik2 (P42260) - Glutamate receptor ionotropic, kainate 2 - Rattus norvegicus (Rat) - 4 TMS - Cell membrane / Multi-pass membrane protein
  Structures: 1S50, 1S7Y, 1S9T, 1SD3, 1TT1, 1YAE, 2I0B, 2I0C, 2XXR, 2XXT, 2XXU, 2XXV, 2XXW, 2XXX, 2XXY, 3G3F, 3G3G, 3G3H, 3G3I, 3G3J, 3G3K, 3H6G, 3H6H, 3QLT, 3QLU, 3QLV, 4BDL, 4BDM, 4BDN, 4BDO, 4BDQ, 4BDR, 4H8I, 4UQQ, 5kuf, 5CMK, 5CMM, 5KUH
  PMIDs: 1648177, 1322826, 7681676, 11744724, 17062563, 17486098, 19217376, 15721240, 15677325, 17115050
  Pfam: PF01094, PF00060, PF10613

1.A.10.1.12  The NMDA receptor. The crystal structure of the N-terminal domains (GluN1 and GluN2) have been determined (PDB#3QEL; Talukder and Wollmuth, 2011). The ligand-specific deactivation time courses of GluN1/GluN2D NMDA receptors have been measured (Vance et al., 2011). NMDA receptors are Hebbian-like coincidence detectors, requiring binding of glycine and glutamate in combination with the relief of voltage-dependent magnesium block to open an ion conductive pore. Lee et al. 2014 presented X-ray structures of the Xenopus laevis GluN1-GluN2B NMDA receptor with the allosteric inhibitor, Ro25-6981, partial agonists and the ion channel blocker, MK-801. Receptor subunits are arranged in a 1-2-1-2 fashion, demonstrating extensive interactions between the amino-terminal and ligand-binding domains. The 3-TMS transmembrane domains harbour a closed-blocked ion channel, a pyramidal central vestibule lined by residues implicated in binding ion channel blockers and magnesium, and a approximately twofold symmetric arrangement of ion channel pore loops. GRIN2D mediates developmental and epileptic encephalopathy (XiangWei et al. 2019).
  Example: NMDA receptor of Xenopus laevis (Q91977) [Animals]
  Substrates: ion
  Protein: grin1 (Q91977) - Glutamate receptor ionotropic, NMDA 1 - Xenopus laevis (African clawed frog) - 3 TMS
  Structures: 3QEK, 3QEL, 3QEM
  PMIDs: 8955083, 8975675
  Pfam: PF01094, PF10562, PF00060, PF00497